Pathway: L-tryptophan biosynthesis
Organism: Staphylococcus aureus (strain USA300)

Class: Amino-acid biosynthesis

Sub-pathway: L-tryptophan from chorismate
Step 2 of 5: Anthranilate phosphoribosyltransferase, gene trpD (SAUSA300_1264), UniProt Q2FH67, EC 2.4.2.18
  N-(5-phospho-beta-D-ribosyl)anthranilate + diphosphate = 5-phospho-alpha-D-ribose 1-diphosphate + anthranilate [RHEA:11768]
  Cofactors: Mg(2+)
  Function: Catalyzes the transfer of the phosphoribosyl group of 5-phosphorylribose-1-pyrophosphate (PRPP) to anthranilate to yield N-(5'-phosphoribosyl)-anthranilate (PRA).
  Evidence for the pathway: by sequence model
Step 3 of 5: N-(5'-phosphoribosyl)anthranilate isomerase, gene trpF (SAUSA300_1266), UniProt Q2FH65, EC 5.3.1.24
  N-(5-phospho-beta-D-ribosyl)anthranilate = 1-(2-carboxyphenylamino)-1-deoxy-D-ribulose 5-phosphate [RHEA:21540]
  Evidence for the pathway: by sequence model
Step 4 of 5: Indole-3-glycerol phosphate synthase, gene trpC (SAUSA300_1265), UniProt Q2FH66, EC 4.1.1.48
  1-(2-carboxyphenylamino)-1-deoxy-D-ribulose 5-phosphate + H(+) = (1S,2R)-1-C-(indol-3-yl)glycerol 3-phosphate + CO2 + H2O [RHEA:23476]
  Evidence for the pathway: by sequence model
Step 5 of 5: Tryptophan synthase alpha chain, gene trpA (SAUSA300_1268), UniProt Q2FH63, EC 4.2.1.20
  (1S,2R)-1-C-(indol-3-yl)glycerol 3-phosphate + L-serine = D-glyceraldehyde 3-phosphate + L-tryptophan + H2O [RHEA:10532]
  Function: The alpha subunit is responsible for the aldol cleavage of indoleglycerol phosphate to indole and glyceraldehyde 3-phosphate.
  Evidence for the pathway: by sequence model
Step 5 of 5: Tryptophan synthase beta chain, gene trpB (SAUSA300_1267), UniProt Q2FH64, EC 4.2.1.20
  (1S,2R)-1-C-(indol-3-yl)glycerol 3-phosphate + L-serine = D-glyceraldehyde 3-phosphate + L-tryptophan + H2O [RHEA:10532]
  Cofactors: pyridoxal 5'-phosphate
  Function: The beta subunit is responsible for the synthesis of L-tryptophan from indole and L-serine.
  Evidence for the pathway: by sequence model
